SUCLA2, succinate-CoA ligase, ADP-forming, beta subunit (Macaca mulatta)

Lipid-related gene in the LIPID MAPS Proteome Database (LMP014945). Gene ID 704434.

Alternate names: succinate-CoA ligase, ADP-forming, beta subunit;
Map Location: chromosome:17